Organism: Chromobacterium violaceum (strain ATCC 12472 / DSM 30191 / JCM 1249 / CCUG 213 / NBRC 12614 / NCIMB 9131 / NCTC 9757 / MK)

Sub-pathway: L-seryl-tRNA(Sec) from L-serine and tRNA(Sec)
Step 1 of 1: Serine--tRNA ligase, gene serS (CV_1375), UniProt Q7NY99, EC 6.1.1.11
  tRNA(Ser) + L-serine + ATP = L-seryl-tRNA(Ser) + AMP + diphosphate + H(+) [RHEA:12292]
  tRNA(Sec) + L-serine + ATP = L-seryl-tRNA(Sec) + AMP + diphosphate + H(+) [RHEA:42580]
  Location: Cytoplasm
  Evidence for the pathway: by sequence model

Pathway: selenocysteinyl-tRNA(Sec) biosynthesis (aminoacyl-trna biosynthesis) in Chromobacterium violaceum (strain ATCC 12472 / DSM 30191 / JCM 1249 / CCUG 213 / NBRC 12614 / NCIMB 9131 / NCTC 9757 / MK).
